ZNF837 (Homo sapiens): relations recorded in Comparative Toxicogenomics Database
Pathway Commons computed the links between genes from records about chemicals. Many just mean that two genes share a chemical or a treatment in the cited papers.

ZNF837 has its expression controlled by NOG [PMID 27188386].
ZNF837 is affected by 17beta-estradiol [PMID 31614463]; Arsenic [PMID 25304211]; benzo[a]pyrene [PMID 27901495]; birabresib [PMID 35486664]; dorsomorphin [PMID 27188386]; iron dichloride [PMID 35984750]; methylmercury chloride [PMID 28001369]; sunitinib [PMID 31533062]; valproic acid [PMID 26272509, 27188386, 29154799].